Pathway: glycine biosynthesis
Organism: Bacillus cytotoxicus (strain DSM 22905 / CIP 110041 / 391-98 / NVH 391-98)

Class: Amino-acid biosynthesis

Sub-pathway: glycine from L-serine
Step 1 of 1: Serine hydroxymethyltransferase, gene glyA (Bcer98_3835), UniProt A7GV66, EC 2.1.2.1
  (6R)-5,10-methylene-5,6,7,8-tetrahydrofolate + glycine + H2O = (6S)-5,6,7,8-tetrahydrofolate + L-serine [RHEA:15481]
  Cofactors: pyridoxal 5'-phosphate
  Location: Cytoplasm
  Function: Catalyzes the reversible interconversion of serine and glycine with tetrahydrofolate (THF) serving as the one-carbon carrier. This reaction serves as the major source of one-carbon groups required for the biosynthesis of purines, thymidylate, methionine, and other important biomolecules. Also exhibits THF-independent aldolase activity toward beta-hydroxyamino acids, producing glycine and aldehydes, via a retro-aldol mechanism.
  Evidence for the pathway: by sequence model
